Pathway figure: Growth status of tea plants under drought stress with and without the exogenous application of tea polyphenols
Paper: Tea polyphenol mediated CsMYB77 regulation of CsPOD44 to promote tea plant (Camellia sinensis) root drought resistance. Rong Xu, et al. Hortic Res. 2025 Jun;12(6). PMC12010877, F8
Possible Homo sapiens genes, matched automatically to the figure's text: MYB, CAD, COMT

Caption: Growth status of tea plants under drought stress with and without the exogenous application of tea polyphenols. The proposed model illustrates the role of CsMYB77 in directly targeting CsPOD44 to enhance drought tolerance in tea plants. Tea polyphenols, secondary metabolites in the flavonoid pathway, can activate the phenylpropanoid biosynthetic signaling pathway, thereby increasing peroxidase (POD) activity within this pathway. This elevation in POD activity facilitates the scavenging of excessive reactive oxygen species (ROS), ultimately improving drought tolerance in tea plant roots. Additionally, this process may promote the accumulation of downstream phenylpropanoid products, contributing to ROS elimination. Further experimental verification is required to confirm this mechanism
